MFS transporter, DHA1 family, putative efflux transporter
KEGG ortholog K08164
Symbol: ybcL

Functional classification
  KEGG Orthology (KO) > Brite Hierarchies > Protein families: signaling and cellular processes > Transporters
  Transporters > Major facilitator superfamily (MFS) > Drug transporters > Drug:H+ antiporter-1 (12 spanner) (DHA1) family

Genes in model organisms
  Bacillus subtilis subsp. subtilis 168: ybcL

Cross-references
  COG: COG2814
  TC: 2.A.1.2
